Organism: Malacoplasma penetrans (strain HF-2) (Mycoplasma penetrans)

Sub-pathway: AMP from IMP
Step 1 of 2: Adenylosuccinate synthetase, gene purA (MYPE5830), UniProt Q8EVI1, EC 6.3.4.4
  IMP + L-aspartate + GTP = N(6)-(1,2-dicarboxyethyl)-AMP + GDP + phosphate + 2 H(+) [RHEA:15753]
  Cofactors: Mg(2+)
  Location: Cytoplasm
  Function: Plays an important role in the de novo pathway of purine nucleotide biosynthesis. Catalyzes the first committed step in the biosynthesis of AMP from IMP.
  Evidence for the pathway: by sequence model

Pathway: AMP biosynthesis via de novo pathway (purine metabolism) in Malacoplasma penetrans (strain HF-2) (Mycoplasma penetrans).
